A KEGG ortholog group

Reactions catalysed
Dehydrosecodine <=> Tabersonine (R13346)

Pathways
Indole alkaloid biosynthesis (map00901)
Metabolic pathways (map01100)
Biosynthesis of secondary metabolites (map01110)

Modules
Vinblastine biosynthesis, geissoschizine => vinblastine (M00965)

The ortholog described above: tabersonine synthase
KEGG ortholog K27795
Symbol: TS
EC: 5.5.1.38
